RPSAP30 (Homo sapiens): relations recorded in Comparative Toxicogenomics Database
This database curates links between chemicals and genes. Its gene-to-gene pairs are inferred by rule, often only because both genes are linked to the same chemical, so the cited papers may not show a direct effect.

RPSAP30 has its expression controlled by INS [PMID 28628672].
RPSAP30 is affected by 3-isobutyl-1-methyl-7H-xanthine [PMID 28628672]; bisphenol F [PMID 28628672]; chloropicrin [PMID 26352163, 28476498]; dexamethasone [PMID 28628672]; indometacin [PMID 28628672].